HSPG2: pathway-derived functional interactions
Reactome functional interaction network. Organism: Homo sapiens.

HSPG2 acts on [activation] CX3CR1.
HSPG2 is acted on by [activation] HAVCR1, NRP1.
HSPG2 is acted on by [catalysis] B3GALT6, B3GAT1, B3GAT2, B3GAT3, B4GALT7, BMP1, CTSL, CTSS, EXT1, EXT2, FURIN, GLCE, HPSE, HS2ST1, HS3ST1, HS3ST2, HS3ST3A1, HS3ST3B1, HS3ST5, HS3ST6, HS6ST1, HS6ST2, LRP1, LRP2, LRP8, MMP13, MMP14, MMP15, MMP3, NDST1, NDST2, PLG, TLL1, TLL2, XYLT1, XYLT2.
HSPG2 is acted on by [expression control] GATA2.
HSPG2 is functionally linked, without direction, to [catalysis, inhibition] TMPRSS2.
HSPG2 is functionally linked, without direction, to [same complex, shared input] ACE2, APCS, APOA1, APOA2, APOA4, APOB, APOC2, APOC3, APOE, DAG1, DMD, DTNA, DTNB, FGF2, HPSE2, ITGA2, ITGB1, KDR, LAMA1, LAMA2, LAMA3, LAMA4, LAMA5, LAMB1, LAMB2, LAMC1, LAMC2, LAMC3, NID1, NID2, PDGFA, PDGFB, SGCA, SGCB, SGCD, SGCE, SGCG, SGCZ, SNTA1, SNTB1, SNTB2, SNTG2, SSPN, TTR, UTRN.
HSPG2 is functionally linked, without direction, to [same complex] CACNA1H, CACNA2D1, CACNB1, CACNB2, CACNB3, CACNG7.